MNXR155509: Diacylglycerol acylhydrolase (16:1(9Z)/18:0)

Reaction: 1,2-Diacyl-sn-glycerol(16:1(9Z)/18:0) + H2O = 1-acylglycerol (16:1(9Z)) + octadecanoate
Not balanced or not checked.
Compounds:
- 1,2-Diacyl-sn-glycerol(16:1(9Z)/18:0) (MNXM1091523; biggM:12dgr1619Z180)
- H2O (WATER; mnx:WATER), H2O, charge 0, SMILES [H]O[H]
- 1-acylglycerol (16:1(9Z)) (MNXM1093333; biggM:mag1619Z)
- octadecanoate (MNXM236; chebi:25629), C18H35O2, charge -1, SMILES CCCCCCCCCCCCCCCCCC(=O)[O-]

The same reaction in each source database:
- BiGG DAGAH_HDE_STC_c (Diacylglycerol acylhydrolase (16:1(9Z)/18:0)): H+ + Octadecanoate (n-C18:0) + 1-acylglycerol (16:1(9Z)) = H2O H2O + 1,2-Diacyl-sn-glycerol(16:1(9Z)/18:0)
